enabled by CQD1 Scer
Organism: Saccharomyces cerevisiae S288C
Type: Gene Ontology causal activity model

Other statements:
- CQD1 (located in mitochondrial membrane) [match to sequence model: PMID 34362905]

Gene products: CQD1